Enzyme: HSL1
Species: Saccharomyces cerevisiae
Database: iPTMnet
Note: the organism is that of the substrates

Substrates (phosphorylation sites) (1):
- HSL7 (protein arginine N-methyltransferase): S753 (PhosphoGRID); PMID 11408575
